MNXR206313: reaction in the MetaNetX namespace

Reaction: 1-Dihomo-Linolenoylglycerophosphoethanolamine (20:3, Delta 8, 11, 14) (MNXM1560722) + R total 2 position (MNXM1563867) = 1,2-distearoylphosphatidylethanolamine (MNXM733922) + H2O (WATER)
Not balanced or not checked.

The same reaction in each source database:
- VMH PEDH203_HSPLA2: Water + phosphatidylethanolamine => h + R total 2 position + 1-Dihomo-Linolenoylglycerophosphoethanolamine (20:3, Delta 8, 11, 14)
